# Calcineurin complex
Organism: Schizosaccharomyces pombe 972h-
Complex Portal accession: CPX-597
Also called: calcineurin; phosphatase 2B; protein phosphatase-2B; serine/threonine-protein phosphatase 2B; PP2B; PP3; protein phosphatase 3; PP2B-CANB complex
Assembly: Heterodimer

A Ca2+/calmodulin-regulated Ser/Thr protein phosphatase, highly conserved through evolution and a critical component of Ca2+-regulated signaling in a wide range of unicellular and multicellular eukaryotes. Calcineurin is a heterodimer containing a catalytic (A) subunit complexed with an essential regulatory (B) subunit. Calcineurin function requires interaction of both subunits. The catalytic subunit contains an active site dinuclear metal center. The regulatory subunit is tightly associated, myristoylated and binds Ca2+ via four Ca2+-binding EF-hand motifs. The gene encoding calcineurin A in S. pombe, ppb1, is essential for mating and sporulation. ppb1 is transcriptionally regulated in a cell-cycle-dependent manner and is induced under conditions that promote mating. Deletion of the calcineurin A gene ppb1 in haploid S. pombe cells results in branched and multiply septate cells with defects in septal positioning, polarity, and cytokinesis. Overexpression of ppb1 in wild-type S. pombe generates elongated cells with occasional aberrant nuclear and spindle pole body positioning. Ca2+ signaling mediated by calcineurin, is required for survival during environmental stress. Calcineurin controls many other physiological processes, including cell cycle progression, cation homeostasis, morphogenesis, establishment of cell polarity and regulation of cell wall biosynthesis. When mobilization of internal calcium stores occurs, the catalytic subunit is bound by Ca2+-calmodulin and the active site is freed by displacement of the autoinhibitory domain.

Properties: Calcineurin A has a molecular mass of 57-71 kDa and Calcineurin B of 19-20 kDa. The enzyme cofactors are Fe3+ and Zn2+.

Gene Ontology: calcineurin complex (GO:0005955); regulation of cell morphogenesis (GO:0022604); cellular calcium ion homeostasis (GO:0006874); calcium ion binding (GO:0005509); calmodulin binding (GO:0005516); protein serine/threonine phosphatase activity (GO:0004722)

Components:
- ppb1 (Serine/threonine-protein phosphatase 2B catalytic subunit, UniProt Q12705), 1 copy
- cnb1 (Calcineurin subunit B, UniProt Q9UU93), 1 copy

EC: 3.1.3.16
Rhea reactions: RHEA:20629
Evidence: biological system reconstruction evidence based on orthology evidence used in manual assertion (ECO:0005544)
References: PMID 12725927, PMID 11015619, PMID 12325122, PMID 14623300, PMID 15657058